Pathway figure: Model representing maize drought tolerance candidate genes associated with plant hormone signal transduction
Paper: Meta-Quantitative Trait Loci Analysis and Candidate Gene Mining for Drought Tolerance-Associated Traits in Maize (Zea mays L.). Ronglan Li, et al. Int J Mol Sci. 2024 Apr;25(8). PMC11049847, F7

Caption: A model representing maize drought tolerance candidate genes associated with plant hormone signal transduction. (a) Plant hormone signal transduction (https://www.kegg.jp/pathway/ko04075 accessed on 1 October 2023). The red boxes represent the candidate genes involved in drought tolerance. (b) ABA signaling pathway
